Organism: Homo sapiens
Source: CollecTRI2
Regulator class: candidate transcription cofactor
Content: signed links from curated resources and from text mining of abstracts (ExTRI2); counts in brackets are statements of an increase or a decrease

Targets with no sign in the literature, given a positive sign by the database's default rules (3):
- ATOH1 (atonal bHLH transcription factor 1): IntAct; PMID 25490446
- GLI1 (GLI family zinc finger 1): IntAct; PMID 25490446
- HES5 (hes family bHLH transcription factor 5): IntAct; PMID 25490446

Regulator: H1-4 (H1.4 linker histone, cluster member)
